CHEK kinase pathway showing the role of CHEK proteins in cell cycle checkpoint control, and crosstalk with other pathways notably the P53 and BRCA pathways.Notes: Double circles indicate complex interactions involving multiple genes
An Integrative Genomics Approach for Associating GWAS Information with Triple-Negative Breast Cancer. Chindo Hicks, et al. Cancer Inform. 2013;12:1-20. PMC3565545, F10

CHEK kinase pathway showing the role of CHEK proteins in cell cycle checkpoint control, and crosstalk with other pathways notably the P53 and BRCA pathways.Notes: Double circles indicate complex interactions involving multiple genes. Genes containing SNPs are shown in red fonts.

Possible Homo sapiens genes, matched automatically to the figure's text: RAD1, ATR, HUS1, RAD50, ATM, BRCA1, CDC25A, CDC25C, PCNA, CDK2
Possible Mus musculus genes, matched automatically to the figure's text: Rad1, Atr, Hus1, Rad50, Atm, Brca1, Cdc25a, Cdc25c, Pcna, Cdk2
